T-box(Asn) regulon
Bacillus amyloliquefaciens FZB42, RegPrecise 3

Biological process: Amino acid metabolism
Effector: Asn-tRNA
Regulator family: RF00230
Regulog: T-box(Asn) - Bacillales
Regulator type: RNA regulatory element
Size: 2 genes in 1 operons
Method: comparative genomics reconstruction; positions are relative to the first gene's start codon

Regulated operons:
Operon hisS-aspS
  Element: TTTTGAACCGATAAT... at -297 (score 99.1)
  hisS (RBAM_024670): Histidyl-tRNA synthetase (EC 6.1.1.21)
  aspS (RBAM_024660): Aspartyl-tRNA synthetase (EC 6.1.1.12)
